Relations of Homo sapiens EPCAM in Comparative Toxicogenomics Database, through Pathway Commons
This database curates links between chemicals and genes. Its gene-to-gene pairs are inferred by rule, often only because both genes are linked to the same chemical, so the cited papers may not show a direct effect.

EPCAM has its expression controlled by DNMT1 [PMID 32268151]; FGF2 [PMID 37664457]; MIR148A [PMID 32268151]; MIR155 [PMID 29240254]; MIR191 [PMID 29277653]; NOG [PMID 27188386]; QKI [PMID 29240254]; TGFB1 [PMID 30165855]; WWTR1 [PMID 33539684]; YAP1 [PMID 33405312].
EPCAM is affected by (20S)-ginsenoside Rg3 [PMID 31916386]; 17beta-estradiol [PMID 30165855]; 3-Nitrobenzanthrone [PMID 34036453]; 5-aza-2'-deoxycytidine [PMID 16624485, 18398839]; Arsenic [PMID 25304211]; Copper [PMID 20971185]; Delta(9)-tetrahydrocannabinol [PMID 18454173]; N-methyl-N'-nitro-N-nitrosoguanidine [PMID 12634122]; all-trans-retinoic acid [PMID 16604517, 21934132, 31600526, 33167477]; aristolochic acid A [PMID 33212167]; belinostat [PMID 26272509]; benzo[a]pyrene [PMID 27901495]; bis(2-ethylhexyl) phthalate [PMID 31163220]; bisphenol A [PMID 18180321, 27740625, 30951980, 32156529, 34947998, 36232920 and 1 more]; butan-1-ol [PMID 29432896]; cadmium atom [PMID 33040242]; carboplatin [PMID 12695858]; casticin [PMID 32268151]; chromium(6+) [PMID 30690063]; cisplatin [PMID 12695858, 21618587]; copper(II) sulfate [PMID 19549813]; crizotinib [PMID 22973962]; curcumin [PMID 33539684]; cyclosporin A [PMID 27989131]; dichloroacetic acid [PMID 33405312].
EPCAM is affected by dicrotophos [PMID 28302478]; dorsomorphin [PMID 27188386]; entinostat [PMID 26272509, 27188386]; eugenol [PMID 31926151]; flavonol [PMID 27600294]; iron dichloride [PMID 35984750]; lead(0) [PMID 28903495]; mercury dibromide [PMID 26272509, 27188386]; methylmercury chloride [PMID 23179753, 23458150, 26272509, 27188386, 28001369]; nickel atom [PMID 25583101]; nickel sulfate [PMID 22714537]; p-chloromercuribenzoic acid [PMID 26272509, 27188386]; paclitaxel [PMID 12695858, 15907983, 19682730]; panobinostat [PMID 26272509, 27188386]; perfluorononanoic acid [PMID 25812627]; perfluorooctane-1-sulfonic acid [PMID 25812627]; perfluorooctanoic acid [PMID 25812627]; phenylmercury acetate [PMID 26272509, 27188386]; potassium chromate [PMID 22714537]; potassium dichromate [PMID 11678601]; ribonucleotide; silicon dioxide [PMID 25895662]; sodium arsenite [PMID 12634122, 17350061, 29240254, 29277653]; sunitinib [PMID 31533062]; temozolomide [PMID 31758290].
EPCAM is affected by trichostatin A [PMID 24935251, 26272509, 27188386]; triclosan [PMID 30510588]; valproic acid [PMID 23179753, 24383497, 25979313, 26272509, 27188386, 29154799]; vinorelbine [PMID 12695858]; vorinostat [PMID 27188386].